MNXR197715: leukotriene-C4 synthase

Reaction: leukotriene C4 = epi-leukotriene A4 + glutathione
Mass and charge balanced.
Compounds:
- leukotriene C4 (MNXM1371560; chebi:57973), C30H45N3O9S, charge -2, SMILES CCCCC/C=C\C/C=C\C=C\C=C\[C@@H](SC[C@H](NC(=O)CC[C@H]([NH3+])C(=O)[O-])C(=O)NCC(=O)[O-])[C@@H](O)CCCC(=O)[O-]
- epi-leukotriene A4 (MNXM1371765; chebi:193571), C20H29O3, charge -1, SMILES CCCCC/C=C\C/C=C\C=C\C=C\[C@@H]1O[C@@H]1CCCC(=O)[O-]
- glutathione (MNXM490899; chebi:57925), C10H16N3O6S, charge -1, SMILES [NH3+][C@@H](CCC(=O)N[C@@H](CS)C(=O)NCC(=O)[O-])C(=O)[O-]
EC numbers: 4.4.1.20 (leukotriene-C4 synthase)

The same reaction in each source database:
- MetaCyc LEUKOTRIENE-C4-SYNTHASE-RXN: leukotriene C4 <= leukotriene A4 + glutathione
